The Mg2+/Ca2+ Uniporter (MCU) Family (TC 1.A.77)
================================================

Transporter Classification Database family. Class 1: Channels/Pores; subclass 1.A: α-Type Channels.

Mitochondrial Ca2+ homeostasis plays a key role in the regulation of aerobic metabolism and cell survival. Mitochondrial Ca2+ uptake occurs via the ruthenium red sensitive Ca2+ uniporter (MCU), and efflux occurs via a Na+/Ca2+ exchanger (mNCX). De Stefani et al. (2011) and Baughman et al. (2011) simultaneously reported the identity of a protein (named MCU) that shares tissue distribution with MICU1 (also known as CBARA1), a uniporter regulator that is present in organisms in which mitochondrial Ca2+ uptake was demonstrated and whose sequence includes two transmembrane domains. Short interfering RNA (siRNA) silencing of MCU reduced mitochondrial Ca2+ uptake, and MCU overproduction increased the matrix Ca2+ concentration evoked by inositol 1,4,5-trisphosphate-generating agonists. The purified MCU protein showed channel activity in planar lipid bilayers, with electrophysiological properties and inhibitor sensitivities of the uniporter 90. A mutant MCU, in which two negatively charged residues of the putative pore-forming region were replaced, had no channel activity and reduced agonist-dependent matrix Ca2+ concentration transients when overexpressed. Thus, MCU is the channel responsible for ruthenium-red-sensitive mitochondrial Ca2+ uptake. Distant prokaryotic homologues have been identified (A. Lee and MH Saier, unpublished results). A small (10 KDa) protein with 1 TMS, EMRE, is required for interaction of MCU with MICU1 and 2 (see figure4F in Sancak et al. 2013). The entire complex includes MICU1, MICU2, EMRE and MCU, and has a molecular size of 480,000 Daltons. The MICU family has TC# 8.A.44 and functions in regulation. The EMRE family has TC# 8.A.45 and funtions to interconnect MUC and MICU in the complex (Sancak et al. 2013).

Mitochondrial calcium uniporter, MCU, forms oligomers in the mitochondrial inner membrane, physically interacts with MICU1 (1.A.76.1.1), and resides within a large molecular weight complex. Silencing MCU in cultured cells or in vivo in mouse liver severely abrogates mitochondrial Ca2+ uptake, whereas mitochondrial respiration and membrane potential remain fully intact. MICU1 (TC# 8.A.44.1.1) is an essential component of the MCU system, and serves as the gatekeeper of MCU-mediated Ca2+ uptake that is essnetial to prevent Ca2+ overload and associated stress (Mallilankaraman et al., 2012a; Mallilankaraman et al., 2012b). The oligomeric channel can incorporate an inhibitory subunit, MCUb, that exerts a dominant-negative effect on channel formation (Raffaello et al., 2013). Also essential is the EMRE subunit (TC# 8.A.45.1.1) which binds MICU1 via transmembrane helices to control Ca2+ transport activity (Tsai et al. 2016). MCUs interact with Miro1 (Q8IXI2), a mitochondrial Rho GTPase that seems to regulate MCU activities (Niescier et al. 2018). Carboxylate-Capped Analogues of Ru265 are prodrugs that inhibit mitochondrial calcium uptake in intact, nonpermeabilized cells, revealing their value as tools and potential therapeutic agents for mitochondrial calcium-related disorders (Bigham et al. 2022)

MCU has two predicted transmembrane helices, which are separated by a highly conserved linker facing the intermembrane space. Acidic residues in this linker are required for its full activity. However, an S259A point mutation retained function but confered resistance to Ru360, the most potent inhibitor of the uniporter (Baughman et al., 2011). MCU homologues and their cytoplasmic regulatory protein partners with two EF-hand motifs, MICU, are both present in many but not all eukaryotes having MCU (Bick et al., 2012). The phylogenies and domain orders of MCU Ca2+ channel homologues have been reported (Bick et al., 2012). MCU is involved in the apoptosis in PC12 cells induced by 1-methyl-4-phenylpyridinium ions (MPP) (Wang et al. 2018). Diplacone, isolated from Paulownia tomentosa mature fruit, induces ferroptosis-mediated cell death through mitochondrial Ca2+ influx and the mitochondrial permeability transition (see TC# 1.A.129) (Oh et al. 2023).

Ca2+ flux across the inner mitochondrial membrane (IMM) regulates cellular bioenergetics, intra-cellular cytoplasmic Ca2+ signals, and various cell death pathways. Ca2+ entry into the mitochondria occurs due to the highly negative membrane potential (ΔΨm) through a selective inward rectifying MCU channel (Nemani et al. 2018). In addition to being regulated by various mitochondrial matrix resident proteins such as MICUs, MCUb, MCUR1 and EMRE, the channel is transcriptionally regulated by an upstream Ca2+ cascade, post transnational modification and divalent cations. The mode of regulation either inhibits or enhances MCU channel activity and thus regulates mitochondrial metabolism and cell fate (Nemani et al. 2018). MCU inhibition protects against intestinal ischemia‒reperfusion by inhibiting Drp1-dependent mitochondrial fission (Kadier et al. 2024). Mitochondrial calcium uniporter knockdown in hippocampal neurons alleviates anxious and depressive behavior in the 3XTG Alzheimer's disease mouse model (Wang et al. 2024).

The atp operon of alkaliphilic Bacillus pseudofirmus OF4, as in most prokaryotes, contains the eight structural genes for the F-ATPase (ATP synthase), which are preceded by an atpI gene that encodes a membrane protein with 2 TMSs. A tenth gene, atpZ, has been found in this operon, which is upstream of and overlapping with atpI (Hicks et al., 2003). Most Bacillus species, and some other bacteria, possess atpZ homologues. AtpZ is predicted to be a membrane protein with a hairpin topology. Deletion of atpZ, atpI, or atpZI from B. pseudofirmus OF4 led to a requirement for a greatly increased concentration of Mg2 for growth at pH 7.5. Either atpZ, atpI, or atpZI complemented the similar phenotype of a triple mutant of Salmonella typhimurium(MM281), which is deficient in Mg2+ uptake. atpZ and atpI, separately and together, increased the Mg2+ -sensitive 45Ca2+ uptake by vesicles of an Escherichia coli mutant that is defective in Ca2+ and Na+ efflux. Hicks et al. (2003) hypothesized that AtpZ and AtpI, as homooligomers, and perhaps as heterooligomers, are Mg2+ transporters, Ca2+ transporters, probable Mg2+/Ca2+ channel proteins. Such proteins could provide Mg2+ , which is required by ATP synthase, and also support charge compensation, when the enzyme is functioning in the hydrolytic direction e.g., during cytoplasmic pH regulation. AtpZ and AtpI have 2 and 4 TMSs respectively.

The Na+ F1FO ATP synthase of the anaerobic acetogenic bacterium Acetobacterium woodii has a unique hybrid rotor that contains nine copies of a FO-like c subunit with 1 ion binding site in the 2TMS protein, and one copy of a VO-like c(1) subunit with one ion binding site in four transmembrane helices. Brandt et al. (2013) cloned and expressed its Na+ F1FO ATP synthase operon in E. coli. A Δatp mutant of E. coli produced a functional, membrane-bound Na+ F1FO ATP synthase that was purified in a single step after inserting a His(6)-tag to its β subunit. The purified enzyme was competent in Na+ transport and contained the FOVO hybrid rotor in the same stoichiometry as in A. woodii. Deletion of the atpI gene from the A. woodii operon resulted in a loss of the c ring and a mis-assembled Na+ F1FO ATP synthase. AtpI from E. coli did not substitute for AtpI from A. woodii. Thus, the native AtpI is required for assembly of the hybrid rotor.

The uniporter is membrane potential dependent and sensitive to ruthenium red and its derivative Ru360. It has high conductance and selectivity. Ca2+ entry into mitochondria activates the tricarboxylic acid cycle and seems to be crucial for matching the production of ATP in mitochondria with its cytosolic demand. MCU is the pore-forming subunit of the uniporter holocomplex. Oxenoid et al. 2016 reported the structure of the pore domain of MCU from Caenorhabditis elegans, determined using nuclear magnetic resonance (NMR) and electron microscopy (EM). MCU is a homo-oligomer in which the second transmembrane helix forms a hydrophilic pore. The channel assembly displays a unique ion channel architecture and is stabilized by a coiled-coil motif protruding into the mitochondrial matrix. The critical DXXE motif forms the pore entrance, which features two carboxylate rings; these rings appear to form the selectivity filter (Oxenoid et al. 2016).

Ca2+ uptake into mitochondria regulates bioenergetics, apoptosis, and Ca2+ signaling. The primary pathway for mitochondrial Ca2+ uptake is MCU. Mitochondrial Ca2+ uptake is tightly regulated to maintain low matrix [Ca2+] and prevent opening of the permeability transition pore and cell death, while meeting dynamic cellular energy demands. Vais et al. 2020 defined a regulatory mechanism in which cytoplasmic Ca2+ regulation of intermembrane space-localized MICU1/2 is controlled by Ca2+-regulatory mechanisms localized across the membrane in the mitochondrial matrix. Ca2+ that permeates through the channel pore regulates Ca2+ affinities of coupled inhibitory and activating sensors in the matrix. Ca2+ binding to the inhibitory sensor within the MCU amino terminus closes the channel despite Ca2+ binding to MICU1/2. Conversely, disruption of the interaction of MICU1/2 with the MCU complex disables matrix Ca2+ regulation of channel activity. These results demonstrate how Ca2+ influx into mitochondria is tuned by coupled Ca2+-regulatory mechanisms on both sides of the inner mitochondrial membrane (Vais et al. 2020).

As noted above, MCU controls mitochondrial bioenergetics, and its activity varies greatly between tissues. Xue et al. 2023 highlighted a recently identified MCU-EMRE-UCP1 complex, named thermoporter, in the adaptive thermogenesis of brown adipose tissue (BAT). The thermoporter enhances MCU activity to promote thermogenic metabolism, demonstrating a BAT-specific regulation for MCU activity. MCU regulates bone remodeling and osteogenic function through mitochondrial calcium homeostasis and oxidative stress alteration (Li et al. 2025).

The generalized reaction believed to be catalyzed by (AtpZ)n, (AtpI)n and (AtpZ)n-x AtpIx is:

Mg2+ or Ca2+ (out) ⇌ Mg2+ or Ca2+ (in)